Nitrogen Oxides
Mus musculus, Comparative Toxicogenomics Database, MeSH D009589

Interactions in context:
- [Air Pollutants results in increased abundance of [Carbon Monoxide co-treated with Nitrogen Oxides co-treated with Sulfur Dioxide]] which results in increased expression of AGR2 mRNA (PMID 29621558)
- [Air Pollutants results in increased abundance of [Carbon Monoxide co-treated with Nitrogen Oxides co-treated with Sulfur Dioxide]] which results in decreased expression of AREG mRNA (PMID 29621558)
- [Air Pollutants results in increased abundance of [Carbon Monoxide co-treated with Nitrogen Oxides co-treated with Sulfur Dioxide]] which results in decreased expression of CCL1 mRNA (PMID 29621558)
- [Air Pollutants results in increased abundance of [Carbon Monoxide co-treated with Nitrogen Oxides co-treated with Sulfur Dioxide]] which results in increased expression of CLCA1 mRNA (PMID 29621558)
- [Air Pollutants results in increased abundance of [Carbon Monoxide co-treated with Nitrogen Oxides co-treated with Sulfur Dioxide]] which results in increased expression of COL11A1 mRNA (PMID 29621558)
- [Air Pollutants results in increased abundance of [Carbon Monoxide co-treated with Nitrogen Oxides co-treated with Sulfur Dioxide]] which results in increased expression of CXCL11 mRNA (PMID 29621558)
- [Air Pollutants results in increased abundance of [Carbon Monoxide co-treated with Nitrogen Oxides co-treated with Sulfur Dioxide]] which results in decreased expression of IFNG protein (PMID 29621558)
- [Air Pollutants results in increased abundance of [Carbon Monoxide co-treated with Nitrogen Oxides co-treated with Sulfur Dioxide]] which results in decreased expression of IL13 mRNA (PMID 29621558)
- [Air Pollutants results in increased abundance of [Carbon Monoxide co-treated with Nitrogen Oxides co-treated with Sulfur Dioxide]] which results in increased expression of IL17A protein (PMID 29621558)
- [Air Pollutants results in increased abundance of [Carbon Monoxide co-treated with Nitrogen Oxides co-treated with Sulfur Dioxide]] which results in increased expression of IL4 protein (PMID 29621558)
- [Air Pollutants results in increased abundance of [Carbon Monoxide co-treated with Nitrogen Oxides co-treated with Sulfur Dioxide]] which results in increased expression of PRG2 mRNA (PMID 29621558)
- 14,15-epoxy-5,8,11-eicosatrienoic acid analog promotes the reaction [REN2 protein results in increased transport of Nitrogen Oxides] (PMID 27428043)
- REN2 protein results in increased transport of Nitrogen Oxides (PMID 27428043)
- trandolapril promotes the reaction [REN2 protein results in increased transport of Nitrogen Oxides] (PMID 27428043)
- [Air Pollutants results in increased abundance of [Carbon Monoxide co-treated with Nitrogen Oxides co-treated with Sulfur Dioxide]] which results in increased expression of SOSTDC1 mRNA (PMID 29621558)
- [Air Pollutants results in increased abundance of [Carbon Monoxide co-treated with Nitrogen Oxides co-treated with Sulfur Dioxide]] which results in increased expression of TNFSF4 mRNA (PMID 29621558)

Effects on cell and tissue processes:
- [Air Pollutants results in increased abundance of [Carbon Monoxide co-treated with Nitrogen Oxides co-treated with Sulfur Dioxide]] which results in increased inflammatory response, in Bronchi, Epithelial Cells (PMID 29621558)
- [Lithocholic Acid results in increased nitric oxide metabolic process] which results in increased abundance of Nitrogen Oxides, in Liver (PMID 29794447)
- Vardenafil Dihydrochloride inhibits the reaction [[Lithocholic Acid results in increased nitric oxide metabolic process] which results in increased abundance of Nitrogen Oxides], in Liver (PMID 29794447)
- [endotoxin, Escherichia coli results in increased positive regulation of nitric oxide biosynthetic process] which results in increased abundance of Nitrogen Oxides, in Plasma (PMID 11766996)
- [endotoxin, Escherichia coli results in increased positive regulation of nitric oxide biosynthetic process] which results in increased abundance of Nitrogen Oxides, in Macrophages, Cell Line, Tumor (PMID 12006805)
- Genistein inhibits the reaction [[Lipopolysaccharides results in increased positive regulation of nitric oxide biosynthetic process] which results in increased abundance of Nitrogen Oxides], in RAW 264.7 Cells (PMID 15832817)
- genistin inhibits the reaction [[Lipopolysaccharides results in increased positive regulation of nitric oxide biosynthetic process] which results in increased abundance of Nitrogen Oxides], in RAW 264.7 Cells (PMID 15832817)
- kaempferol inhibits the reaction [[Lipopolysaccharides results in increased positive regulation of nitric oxide biosynthetic process] which results in increased abundance of Nitrogen Oxides], in RAW 264.7 Cells (PMID 15832817)
- [lipopolysaccharide, E coli O55-B5 results in increased positive regulation of nitric oxide biosynthetic process] which results in increased secretion of Nitrogen Oxides, in RAW 264.7 Cells (PMID 27257013)
- [Lipopolysaccharides results in increased positive regulation of nitric oxide biosynthetic process] which results in increased abundance of Nitrogen Oxides, in RAW 264.7 Cells (PMID 15832817)
- N-(oxo-5,6-dihydrophenanthridin-2-yl)-N,N-dimethylacetamide hydrochloride inhibits the reaction [[endotoxin, Escherichia coli results in increased positive regulation of nitric oxide biosynthetic process] which results in increased abundance of Nitrogen Oxides], in Plasma (PMID 11766996)
- N-(oxo-5,6-dihydrophenanthridin-2-yl)-N,N-dimethylacetamide hydrochloride inhibits the reaction [[endotoxin, Escherichia coli results in increased positive regulation of nitric oxide biosynthetic process] which results in increased abundance of Nitrogen Oxides], in Macrophages, Cell Line, Tumor (PMID 12006805)
- N-(oxo-5,6-dihydrophenanthridin-2-yl)-N,N-dimethylacetamide hydrochloride inhibits the reaction [[Zymosan results in increased positive regulation of nitric oxide biosynthetic process] which results in increased abundance of Nitrogen Oxides], in Peritoneal Cavity (PMID 11766996)
- phenanthridone analog inhibits the reaction [[endotoxin, Escherichia coli results in increased positive regulation of nitric oxide biosynthetic process] which results in increased abundance of Nitrogen Oxides], in Macrophages, Cell Line, Tumor (PMID 12006805)
- quercetin 3-O-glucuronide inhibits the reaction [[lipopolysaccharide, E coli O55-B5 results in increased positive regulation of nitric oxide biosynthetic process] which results in increased secretion of Nitrogen Oxides], in RAW 264.7 Cells (PMID 27257013)
- Quercetin inhibits the reaction [[lipopolysaccharide, E coli O55-B5 results in increased positive regulation of nitric oxide biosynthetic process] which results in increased secretion of Nitrogen Oxides], in RAW 264.7 Cells (PMID 27257013)
- Quercetin inhibits the reaction [[Lipopolysaccharides results in increased positive regulation of nitric oxide biosynthetic process] which results in increased abundance of Nitrogen Oxides], in RAW 264.7 Cells (PMID 15832817)
- [Zymosan results in increased positive regulation of nitric oxide biosynthetic process] which results in increased abundance of Nitrogen Oxides, in Peritoneal Cavity (PMID 11766996)
